N-(4-(4-(3-aminocarbonyl-phenyl)-piperazin-1-yl)-butyl)-4-bromo-benzamide
Homo sapiens, Comparative Toxicogenomics Database, MeSH C518644

N-(4-(4-(3-aminocarbonyl-phenyl)-piperazin-1-yl)-butyl)-4-bromo-benzamide binds to protein:
- HTR1A (PMID 17170312)

Interactions in context:
- N-(4-(4-(3-aminocarbonyl-phenyl)-piperazin-1-yl)-butyl)-4-bromo-benzamide binds to and results in increased activity of DRD3 protein (PMID 17170312)
